Organism: Homo sapiens
Assembly: Heterodimer

Components:
- CEBPG (CCAAT/enhancer-binding protein gamma, UniProt P53567), 1 copy
- BATF (Basic leucine zipper transcriptional factor ATF-like, UniProt Q16520), 1 copy

Evidence: physical interaction evidence used in manual assertion (ECO:0000353); intact:EBI-26586257
References: PMID 28186491, PMID 23661758

Complex: bZIP transcription factor complex, BATF-CEBPG
Complex Portal accession: CPX-7008
Also called: CEBPG-BATF transcription factor complex

Transcription factor complex which binds to a specific DNA consensus sequence to regulate transcription. The DNA recognition sequence depends on the composition of the bZIP dimer with the complex either binding to the preferred region of one of the partners or to a novel bZIP cognate site.

Properties: Dimerization is mediated by the basic leucine-zipper (bZIP) 60-80 amino acid domain, consisting of a highly conserved DNA binding basic region and a more diversified leucine zipper dimerization region. The latter domain adopts an alpha helical structure where leucine, or leucine-like, side chains line up on the same side of the helix and interact with the alpha helix of the leucine zipper of the other family member to enable dimer formation. DNA binding specificity appears to be linked to low-affinity binding sites which guide transcription factors to their cognate target sites.

Gene Ontology: regulation of transcription by RNA polymerase II (GO:0006357); nucleus (GO:0005634); RNA polymerase II transcription regulatory region sequence-specific DNA binding (GO:0000977); DNA-binding transcription factor activity, RNA polymerase II-specific (GO:0000981); RNA polymerase II transcription regulator complex (GO:0090575)